Type: protein
Organism: Homo sapiens

Targets:
1. [this protein] up-regulates the activity of Cullin 3-RBX1-Skp1 (complex) by binding. PMID 25270598
2. [this protein] destabilizes TCHP by binding. PMID 25270598

Regulator: KCTD17
Identifier: Q8N5Z5
Protein name: BTB/POZ domain-containing protein KCTD17